SynGO synapse annotation of Scrib
GO-CAM causal activity model. Organism: Rattus norvegicus.
Rationale: Fig.1: "Scrib1 Interacts and Colocalizes with GluN2 Subunits" Fig.3: "Modification of Scrib1 Levels Affects Surface Expression of Endogenous GluN2A and GluN2B-Containing Receptors" Scrib1 is shown to regulate postsynaptic membrane neurotransmitter receptor levels. Fig.S4: "Scrib1 Interacts with Tac-GluN2A and Tac-GluN2B Chimeras at the Plasma Membrane and in Endosomes of COS-7 Cells" Fig.5: "Scrib1 Promotes GluN2A Recycling and Inhibits GluN2B Recycling upon Stimulation in Neuron Culture" term: 'neurotransmitter receptor transport, endosome to postsynaptic membrane (GO:0098887)' Fig.7: "Scrib1 Regulates the Level of Synaptic NMDARs at Schaffer Collaterals CA1 Pyramidal Cells Synapse" Demonstrates in vivo (slice recording) relevance for the in vitro (cell culture) observations. The term 'recycling' is the ensome-to-plasma membrane transport of the NTR Overall: Experiments show that Scrib1 regulates the internalization and recycling of GluN2A and Glun2B in a differential manner depending on the activity state of the neuron.. Experimental description: - Cell culture of rat species: "All rats were Sprague-Dawley between embryonic day 18 (E18) and 10 weeks old at the time of experiments..." - Overexpressed protein is of human orgin: "Full-length human Scribble, cloned in pEGFP-C1, was generously provided by Prof. Ian Macara (UVA, Charlottesville, VA, USA)" - Annotation to rat species is made.

Annotated activities:
1. activity of Scrib [RNAi, cell-based assay, over expression analysis, patch-clamp recording, wide-field fluorescence microscopy: PMID 25310985]
   part of: neurotransmitter receptor transport, endosome to postsynaptic membrane (occurs in glutamatergic synapse (part of hippocampal formation)) [PMID 25310985]

Gene products: Scrib